Organism: Yersinia pestis bv. Antiqua (strain Angola)

Sub-pathway: D-fructose 6-phosphate from N-acetylneuraminate
Step 2 of 5: N-acetylmannosamine kinase, gene nanK (YpAngola_A2773), UniProt A9QZJ5, EC 2.7.1.60
  an N-acyl-D-mannosamine + ATP = an N-acyl-D-mannosamine 6-phosphate + ADP + H(+) [RHEA:23832]
  Evidence for the pathway: by sequence model
Step 5 of 5: Glucosamine-6-phosphate deaminase, gene nagB (YpAngola_A0338), UniProt A9R7S4, EC 3.5.99.6
  alpha-D-glucosamine 6-phosphate + H2O = beta-D-fructose 6-phosphate + NH4(+) [RHEA:12172]
  Regulation: Allosterically activated by N-acetylglucosamine 6-phosphate (GlcNAc6P).
  Function: Catalyzes the reversible isomerization-deamination of glucosamine 6-phosphate (GlcN6P) to form fructose 6-phosphate (Fru6P) and ammonium ion.
  Evidence for the pathway: by sequence model

Pathway: N-acetylneuraminate degradation (amino-sugar metabolism) in Yersinia pestis bv. Antiqua (strain Angola).
